Relations of Homo sapiens OSBP in PhosphoSitePlus, through Pathway Commons

OSBP has its phosphorylation controlled by PRKD1 [PMID 18510355, 18669648, 19664994, 20058876, 20071362, 20166139 and 18 more].